6-Hydroxyhexan-6-olide
KEGG compound C03241
Also called: 6-Hydroxy-6-hexanolactone

Properties
* Formula: C6H10O3
* Exact mass: 130.0630
* Mol weight: 130.14

Reactions
* 2-Hydroxycyclohexan-1-one + Oxygen + NADPH + H+ <=> 6-Hydroxyhexan-6-olide + NADP+ + H2O (R03281, EC 1.14.13.66)
* 6-Hydroxyhexan-6-olide <=> Adipate semialdehyde (R05098)

Pathways
* Caprolactam degradation (map00930)

Cross-references
* PubChem: 6111
* ChEBI: 17075
* NIKKAJI: J2.741.422B
